Chemical Genetics Reveals a Specific Requirement for Cdk2 Activity in the DNA Damage Response and Identifies Nbs1 as a Cdk2 Substrate in Human Cells
Chemical Genetics Reveals a Specific Requirement for Cdk2 Activity in the DNA Damage Response and Identifies Nbs1 as a Cdk2 Substrate in Human Cells. Lara Wohlbold, et al. PLoS Genet. 2012 Aug;8(8):e1002935. PMC3426557, Figure 6

We propose that a specific requirement for Cdk2 activity to protect cells from IR reflects its distinct mode of activation. Cdk2 is phosphorylated as a monomer by CAK, and then binds cyclin A to become active. Cdk1, in contrast, can only be phosphorylated by mammalian CAK in the presence of a cyclin (A or B), and only forms stable complexes with cyclins upon T-loop phosphorylation. This effectively couples Cdk1-activating phosphorylation to inhibitory phosphorylation by kinases such as Wee1 that also require a CDK/cyclin complex substrate , , and makes Cdk1 intrinsically more sensitive to restraint by DNA damage checkpoints. By evading that restraint, Cdk2 might take the lead role in phosphorylating Nbs1-Ser432 (and possibly other targets such as CtIP) early in S phase.
